Olfr969 (MGI:MGI:3030803)
GO-CAM causal activity model. Organism: Mus musculus.

Annotated activities:
- Or8g54 acts causally upstream of or within G protein-coupled receptor signaling pathway [sequence alignment: PMID 14611657]
- Or8g54 acts causally upstream of or within sensory perception of smell [sequence alignment: PMID 14611657]
- Or8g54 has olfactory receptor activity [sequence alignment: PMID 14611657]
Other statements:
- Or8g54 (located in membrane) [sequence alignment: PMID 14611657]